Toll Like Receptor 7/8 (TLR7/8) Cascade

Organism: Homo sapiens
Source: Reactome R-HSA-168181; GO: toll-like receptor signaling pathway (GO:0002224)

RNA can serve as a danger signal, both in its double-stranded form as well as single-stranded RNA (ssRNA). Toll like receptor 7 (TLR7) and TLR8 are endosomal receptors that sense ssRNA oligonucleotides containing guanosine (G)- and uridine (U)-rich sequences from RNA viruses (Jurk M et al. 2002; Heil F et al. 2004; Diebold SS et al. 2004; Li Y et al. 2013; reviewed in Lester SN & Li K 2014). TLR7 is primarily expressed in plasmacytoid dendritic cells (pDCs) and, to some extent, in B cells, monocytes and macrophages, whereas TLR8 is mostly expressed in monocytes, macrophages and myeloid DCs. Upon engagement of ssRNAs in endosomes, TLR7/8 initiate the myeloid differentiation factor 88 (MyD88)-dependent pathway, culminating in synthesis of type I and type III IFNs and proinflammatory mediators via activation of IFN regulatory factors (IRF7, IRF5) and NF-kappaB, respectively, depending on the cell type (Takaoka A et al., 2005; Heinz LX et al., 2020; reviewed in Lester SN & Li K 2014). TLR7 and TLR8 are able to detect GU-rich ssRNA sequences from the viral genomes of influenza, human immunodeficiency virus-1 (HIV-1), vesicular stomatitis virus (VSV), coxsackie B virus, coronavirus and flaviviruses (hepatitis C virus, HCV and West Nile virus, WNV; reviewed in Lester SN & Li K 2014). Specifically, GU-rich ssRNA oligonucleotides derived from HIV-1, for example, stimulate dendritic cells (DC) and macrophages to secrete interferon-alpha and proinflammatory, as well as regulatory, cytokines (Heil F et al. 2004). This has been found to be mediated by TLR7, as well as TLR8. Similarly, severe acute respiratory syndrome-associated coronavirus type 1 (SARS-CoV-1) GU-rich ssRNAs had powerful immunostimulatory activities in mononuclear phagocytes to induce considerable level of pro-inflammatory cytokine TNF-a, IL-6 and IL-12 release via the TLR7 and TLR8 (Li Y et al. 2013). Further, mice deficient in either Tlr7 or the TLR adaptor protein Myd88 demonstrated reduced responses to in vivo infection with VSV (Lund JM et al. 2004), mouse-adapted SARS-CoV-1 (Sheahan et al. 2008; Totura et al., 2015). Upon Middle East respiratory syndrome-related coronavirus (MERS-CoV) infection, lack of MyD88 signaling resulted in delayed viral clearance and increased lung pathology in mice (Zhao et al. 2014). Consistently, another study showed that Tlr7-/- mice have reduced IFN expression compared with wild-type mice (Channappanavar et al. 2019). In addition, loss of function TLR7 variants identified in the patients with SARS-CoV-2 (COVID-19) resulted in defective upregulation of type I IFN–related genes in the TLR7 pathway (Figure 3) in response to the TLR7 agonist imiquimod as compared with controls (Van der Made CI et al. 2020). Separate studies showed that synthetic imidazoquinoline compounds (e.g. imiquimod and R-848, low-molecular-weight immune response modifiers that can induce the synthesis of interferon-alpha) also exert their effects in a MyD88-dependent fashion through TLR7 or TLR8 (Hemmi H et al. 2002; Jurk M et al. 2002; Diebold SS et al. 2004). Some viruses utilize multiple strategies to evade antiviral innate immune signaling, as is seen with influenza or SARS coronaviruses. TLR7-mediated innate immunity, for example, was associated with the negative regulation through removing Lys63-linked polyubiquitin chains of TRAF3/TRAF6 by papin-like protease (PLpro) catalytic domain of nsp3 from SARS-CoV-1 (Li SW et al. 2016). Thus, TLR7 and TLR8 play a critical role in sensing of viral ssRNA in the endosome.
PMID: 14976261, 11812998, 32433612, 15665823, 14976262, 23123977, 12032557

Parent pathway: Toll-like Receptor Cascades
Contains the pathways:
- MyD88 dependent cascade initiated on endosome
- SLC15A4:TASL-dependent IRF5 activation

Steps (the source gives no order; links and order are inferred where one step's product is used by another):

1. C-ter TLR7 dimer binds HCQ
Equation: C-ter TLR7 dimer [endosome membrane] + HCQ [cytosol] → C-ter TLR7 dimer:HCQ [endosome membrane]
Toll-like receptor 7 (TLR7) is a key component of innate and adaptive immunity. It controls the host immune response against pathogens by stimulating dendritic cells and macrophages to secrete interferon alpha and other proinflammatory and regulatory cytokines (Lenert 2010). Hydroxychloroquine (HCQ) binds and antagonises TLR7 (Lamphier et al. 2014), and thus inhibits interferon alpha production. HCQ is used clinically to treat systemic lupus erythromatosis and other autoimmune disorders (Costedoat Chalumeau et al. 2014).
HCQ’s immunomodulatory properties may be useful for treatment of patients with COVID-19 (Sinha & Balayla 2020, Colson et al. 2020).
Where:
  C-ter TLR7 dimer = complex of 2 C-ter TLR7
  HCQ = hydroxychloroquine [Guide to Pharmacology:7198]
  C-ter TLR7 dimer:HCQ = complex of C-ter TLR7 dimer, HCQ
PMID: 24855048, 32295814, 24342772, 31283223, 20490286, 32145363
Next: step 2

2. C-ter TLR7 dimer binds TLR7, TLR8 ligands
Equation: C-ter TLR7 dimer [endosome membrane] + TLR7, TLR8 ligands [endosome lumen] → C-ter TLR7 dimer:TLR7, TLR8 ligands [endosome membrane]
Inhibitors (-): C-ter TLR7 dimer:HCQ [endosome membrane]
Endosomal recognition of viral single stranded (ss) RNA occurs by means of toll-like receptor 7 (TLR7) and TLR8. TLR7 and TLR8 detect GU-rich ssRNA sequences from the viral genomes of orthomyxovirus (influenza A), lentivirus (human immunodeficiency virus-1, HIV-1), vesiculovirus (vesicular stomatitis virus, VSV), enterovirus (coxsackie B virus), betacoronavirus (severe acute respiratory syndrome-associated coronavirus type 1, SARS-CoV-1 and SARS-CoV-2) and flavivirus (HCV and WNV) (Hemmi H et al. 2002; Jurk M et al. 2002; Diebold SS et al. 2004; Heil F et al. 2004; Cervantes-Barragan L et al. 2007; Li Y et al. 2013; Scheuplein VA et al. 2015; Campbell GR et al. 2021; reviewed in Lester SN & Li K 2014). Specifically, GU-rich ssRNA oligonucleotides derived from HIV-1, for example, stimulate dendritic cells (DC) and macrophages to secrete interferon-alpha and proinflammatory, as well as regulatory, cytokines (Heil F et al. 2004). This has been found to be mediated by TLR7, as well as TLR8. Similarly, ssRNA derived from SARS‑CoV‑1 induced mononuclear phagocytes to release considerable levels of pro‑inflammatory cytokines TNF‑a, IL‑6 and IL‑12 via TLR7 and TLR8 (Li Y et al. 2013). Bioinformatics scanning techniques showed that the SARS‑CoV‑2 genome contains a large number of fragments that could be recognized by TLR7/TLR8 (Moreno‑Eutimio MA et al. 2020). In human macrophages, GU-rich RNA derived from SARS-CoV-2, SARS-CoV-1, and HIV-1 triggered TLR8-mediated pro-inflammatory responses leading to activation of the NLRP3 inflammasome and IL-1β secretion (Campbell GR et al. 2021). Upon engagement of ssRNAs in endosomes, TLR7 and TLR8 initiate the MyD88‑dependent pathway, leading to production of type I and type III IFNs and proinflammatory mediators via activation of IRF7 and NF‑κB, respectively (reviewed in Lester SN & Li K 2014). In addition, imidazoquinoline compounds (e.g. imiquimod and R‑848, a small‑molecule immune response modifier that can induce the synthesis of interferon‑alpha) were reported to be ligands of TLR7 and TLR8 (Hemmi H et al. 2002; Jurk M et al. 2002; Diebold SS et al. 2004). Structural analyses have revealed that both TLR7 and TLR8 possess two binding sites (Zhang Z et al. 2016). Binding site 1 is highly conserved between TLR7 and TLR8 and binds nucleosides (guanosine (G) for TLR7 and uridine (U) for TLR8) or base analogs. Binding site 2 of TLR7 and TLR8 is less conserved and binds ssRNA with U(U) and U(G) motifs. TLR7 acts as a dual receptor for G and U‑containing ssRNAs. Binding of ssRNA to the site 2 of TLR7 strongly enhances the interaction of TLR7 and G at the first site leading to subsequent receptor dimerization. Conversely, chemical ligands are sufficiently potent to induce TLR7 dimerization by binding to the first site alone (Zhang Z et al. 2016, 2018). Further, upon ligand stimulation, the TLR8 dimer was reorganized such that the two C termini were brought into proximity (Tanji H et al. 2013). The loop between leucine‑rich repeat 14 (LRR14) and LRR15 was cleaved, but the N‑ and C‑terminal halves remained associated and contributed to ligand recognition and dimerization, which enables the downstream signaling activation of IRF and NF‑κB (Tanji H et al. 2013, 2016). Although TLR7 and TLR8 share structural homology and both sense viral GU-rich ssRNA, their binding affinities to TLR7/TLR8 ligands may differ (Li Y et al. 2013; Campbell GR et al. 2021). TLR7‑specific ligands generally induce IFN‑regulated cytokines, but TLR8‑specific ligands lead primarily to the production of proinflammatory cytokines (Gorden KB et al. 2005).
Hydroxychloroquine (HCQ) binds and antagonizes TLR7 (Lamphier M et al. 2014), and thus inhibits interferon alpha production. HCQ is used clinically to treat systemic lupus erythromatosis and other autoimmune disorders (Costedoat‑Chalumeau N et al. 2014).
Where:
  TLR7, TLR8 ligands = any of GU-rich ssRNA, Imidazoquinoline compounds
  GU-rich ssRNA = any of SARS-CoV-1 GU-rich ssRNA, HIV1 GU-rich ssRNA, Influenza GU-rich ssRNA, SARS-CoV-2 GU-rich ssRNA
  Imidazoquinoline compounds = any of R-848, IMIQ
  R-848 = resiquimod
  IMIQ = imiquimod
  C-ter TLR7 dimer:TLR7, TLR8 ligands = complex of C-ter TLR7 dimer, TLR7, TLR8 ligands
PMID: 14976261, 15661881, 11812998, 25609809, 32361001, 14976262, 23123977, 30566863, 24316048, 24855048, 27742543, 16985170, 26929371, 33718825, 24342772, 23520111, 12032557
Leads on, in another pathway, to: MyD88 interacts with the activated TLR receptor 7, 8 or 9 (in MyD88 dependent cascade initiated on endosome)

3. C-ter TLR7 dimer binds imiquimod
Equation: C-ter TLR7 dimer [endosome membrane] + R837 [cytosol] → C-ter TLR7 dimer:imiquimod [endosome membrane]
Activation of toll-like receptor 7 (TLR7) leads to secretion of cytokines (interferon-alpha, interleukin-6, tumor-necrosis-factor alpha) by immune cells. Stimulation of the innate immune system by the TLR7 agonist imiquimod is used in the therapy of squamous and basal cell carcinoma, as well as skin conditions like genital herpes, keratinosis and warts. Its side effects include local inflammatory reactions and systemic reactions like fever, headache, and tiredness (Miller et al, 1999; Gaspari et al, 2009; Hanna et al, 2016).
Where:
  R837 = imiquimod [Guide to Pharmacology:5003]
  C-ter TLR7 dimer:imiquimod = complex of C-ter TLR7 dimer, R837
PMID: 10411278, 29152046, 27387373, 19537370
Leads on, in another pathway, to: MyD88 interacts with the activated TLR receptor 7, 8 or 9 (in MyD88 dependent cascade initiated on endosome)

4. TLR8 dimer binds TLR7, TLR8 ligands
Equation: TLR7, TLR8 ligands [endosome lumen] + TLR8 dimer [endosome membrane] → TLR8 dimer:TLR7,TLR8 ligands [endosome membrane]
Endosomal recognition of viral single stranded (ss) RNA occurs by means of toll-like receptor 7 (TLR7) and TLR8. TLR7 and TLR8 detect GU-rich ssRNA sequences from the viral genomes of orthomyxovirus (influenza A), lentivirus (human immunodeficiency virus-1, HIV-1), vesiculovirus (vesicular stomatitis virus, VSV), enterovirus (coxsackie B virus), betacoronavirus (severe acute respiratory syndrome-associated coronavirus type 1, SARS-CoV-1 and SARS-CoV-2) and flavivirus (HCV and WNV) (Hemmi H et al. 2002; Jurk M et al. 2002; Diebold SS et al. 2004; Heil F et al. 2004; Cervantes-Barragan L et al. 2007; Li Y et al. 2013; Scheuplein VA et al. 2015; Campbell GR et al. 2021; reviewed in Lester SN & Li K 2014). Specifically, GU-rich ssRNA oligonucleotides derived from HIV-1, for example, stimulate dendritic cells (DC) and macrophages to secrete interferon-alpha and proinflammatory, as well as regulatory, cytokines (Heil F et al. 2004). This has been found to be mediated by TLR7, as well as TLR8. Similarly, ssRNA derived from SARS‑CoV‑1 induced mononuclear phagocytes to release considerable levels of pro‑inflammatory cytokines TNF‑a, IL‑6 and IL‑12 via TLR7 and TLR8 (Li Y et al. 2013). Bioinformatics scanning techniques showed that the SARS‑CoV‑2 genome contains a large number of fragments that could be recognized by TLR7/TLR8 (Moreno‑Eutimio MA et al. 2020). In human macrophages, GU-rich RNA derived from SARS-CoV-2, SARS-CoV-1, and HIV-1 triggered TLR8-mediated pro-inflammatory responses leading to activation of the NLRP3 inflammasome and IL-1β secretion (Campbell GR et al. 2021). Upon engagement of ssRNAs in endosomes, TLR7 and TLR8 initiate the MyD88‑dependent pathway, leading to production of type I and type III IFNs and proinflammatory mediators via activation of IRF7 and NF‑κB, respectively (reviewed in Lester SN & Li K 2014). In addition, imidazoquinoline compounds (e.g. imiquimod and R‑848, a small‑molecule immune response modifier that can induce the synthesis of interferon‑alpha) were reported to be ligands of TLR7 and TLR8 (Hemmi H et al. 2002; Jurk M et al. 2002; Diebold SS et al. 2004). Structural analyses have revealed that both TLR7 and TLR8 possess two binding sites (Zhang Z et al. 2016). Binding site 1 is highly conserved between TLR7 and TLR8 and binds nucleosides (guanosine (G) for TLR7 and uridine (U) for TLR8) or base analogs. Binding site 2 of TLR7 and TLR8 is less conserved and binds ssRNA with U(U) and U(G) motifs. TLR7 acts as a dual receptor for G and U‑containing ssRNAs. Binding of ssRNA to the site 2 of TLR7 strongly enhances the interaction of TLR7 and G at the first site leading to subsequent receptor dimerization. Conversely, chemical ligands are sufficiently potent to induce TLR7 dimerization by binding to the first site alone (Zhang Z et al. 2016, 2018). Further, upon ligand stimulation, the TLR8 dimer was reorganized such that the two C termini were brought into proximity (Tanji H et al. 2013). The loop between leucine‑rich repeat 14 (LRR14) and LRR15 was cleaved, but the N‑ and C‑terminal halves remained associated and contributed to ligand recognition and dimerization, which enables the downstream signaling activation of IRF and NF‑κB (Tanji H et al. 2013, 2016). Although TLR7 and TLR8 share structural homology and both sense viral GU-rich ssRNA, their binding affinities to TLR7/TLR8 ligands may differ (Li Y et al. 2013; Campbell GR et al. 2021). TLR7‑specific ligands generally induce IFN‑regulated cytokines, but TLR8‑specific ligands lead primarily to the production of proinflammatory cytokines (Gorden KB et al. 2005). This Reactome event shows binding between TLR8 and its ligand.
Where:
  TLR8 dimer = complex of 2 TLR8
  TLR8 dimer:TLR7,TLR8 ligands = complex of TLR7, TLR8 ligands, TLR8 dimer
PMID: 14976261, 15661881, 11812998, 25609809, 32361001, 14976262, 23123977, 30566863, 24316048, 24855048, 27742543, 16985170, 26929371, 33718825, 24342772, 23520111, 12032557
Leads on, in another pathway, to: MyD88 interacts with the activated TLR receptor 7, 8 or 9 (in MyD88 dependent cascade initiated on endosome)

Participating genes (sub-pathways included) (106): AGER, ALPK1, APP, ATF1, ATF2, BTRC, CASP8, CD14, CHUK, CREB1, CUL1, DUSP3, DUSP4, DUSP6, DUSP7, ECSIT, ELK1, FBXW11, FOS, HMGB1, IKBIP, IKBKB, IKBKG, IRAK1, IRAK2, IRAK4, IRF5, IRF7, JUN, LRRC14, LY96, MAP2K1, MAP2K3, MAP2K4, MAP2K6, MAP2K7, MAP3K1, MAP3K7, MAP3K8, MAPK1, MAPK10, MAPK11, MAPK14, MAPK3, MAPK7, MAPK8, MAPK9, MAPKAPK2, MAPKAPK3, MEF2A, MEF2C, MYD88, N4BP1, NFKB1, NFKB2, NFKBIA, NFKBIB, NKIRAS1, NKIRAS2, NLRC5, NLRX1, NOD1, NOD2, PELI1, PELI2, PELI3, PPP2CA, PPP2CB, PPP2R1A, PPP2R1B, PPP2R5D, RELA, RIPK2, RPS27A, RPS6KA1, RPS6KA2, RPS6KA3, RPS6KA5, S100A12, S100B, SAA1, SKP1, SLC15A4, TAB1, TAB2, TAB3, TASL, TICAM1, TICAM2, TIFA, TLR4, TLR7, TLR8, TLR9, TNIP2, TP53, TRAF2, TRAF6, UBA52, UBB, UBC, UBE2N, UBE2V1, USP14, USP18, VRK3
Severe acute respiratory syndrome coronavirus 2 genes: N